Relations of Homo sapiens COL11A2 in Comparative Toxicogenomics Database, through Pathway Commons
Gene-to-gene relations here were derived automatically, often by joining two papers through a shared chemical. They need not mean that one gene acts on the other.

COL11A2 has its expression controlled by NOG [PMID 27188386].
COL11A2 is affected by 4,4'-sulfonyldiphenol [PMID 31601247]; Arsenic [PMID 25304211]; CGP 52608 [PMID 28238834]; N(alpha)-methyl-L-tryptophan [PMID 31054353]; aflatoxin B1 [PMID 30157460]; all-trans-retinoic acid [PMID 15498508]; aristolochic acid A [PMID 33212167]; benzo[a]pyrene [PMID 27901495]; benzo[e]pyrene [PMID 30157460]; bisphenol A [PMID 31601247]; bisphenol F [PMID 31601247]; cisplatin [PMID 20705681]; copper(II) sulfate [PMID 19549813]; dorsomorphin [PMID 27188386]; doxorubicin [PMID 30031762]; entinostat [PMID 27188386]; fulvestrant [PMID 31601247]; methapyrilene [PMID 30157460]; paclitaxel [PMID 20705681]; tamibarotene [PMID 15498508]; tamoxifen [PMID 15590111]; trichostatin A [PMID 24935251, 26272509, 27188386]; triclosan [PMID 30510588]; valproic acid [PMID 23179753, 24383497, 26272509, 27188386]; vorinostat [PMID 27188386].
COL11A2 is in a complex with RORA.